TERF2 (telomeric repeat binding factor 2)
Homo sapiens, CollecTRI2

Regulator class: DNA-binding transcription factor
Content: signed links from curated resources and from text mining of abstracts (ExTRI2); counts in brackets are statements of an increase or a decrease

Activated targets (17):
- CD44 (CD44 molecule (IN blood group)): ExTRI2; PMID 29872959
- CDKN2A (cyclin dependent kinase inhibitor 2A): ExTRI2; PMID 15620660
- CTNNB1 (catenin beta 1): ExTRI2; PMID 29872959
- ERCC1 (ERCC excision repair 1, endonuclease non-catalytic subunit): ExTRI2; PMID 29872959
- HFM1 (helicase for meiosis 1): ExTRI2; PMID 12181313
- KLF4 (KLF transcription factor 4): ExTRI2; PMID 29872959
- MYC (MYC proto-oncogene, bHLH transcription factor): ExTRI2; PMID 29872959
- NBN (nibrin): ExTRI2; PMID 12007281
- NOS3 (nitric oxide synthase 3): GOA; PMID 11927518
- PCGF3 (polycomb group ring finger 3): ExTRI2; PMID 29589913
- PDGFRB (platelet derived growth factor receptor beta): ExTRI2 (3 up, 0 down); PMID 25437559, 27308469
- POU5F1 (POU class 5 homeobox 1): ExTRI2; PMID 29872959
- RECQL4 (RecQ like helicase 4): ExTRI2; PMID 23683351
- SIRT3 (sirtuin 3): ExTRI2; PMID 31991048
- SOX2 (SRY-box transcription factor 2): ExTRI2; PMID 29872959
- SULF2 (sulfatase 2): ExTRI2 (2 up, 0 down); PMID 30698737
- TERF2IP (TERF2 interacting protein): ExTRI2 (2 up, 0 down); PMID 12007281, 26774283

Repressed targets (15):
- TOP1 (DNA topoisomerase I): ExTRI2; PMID 20655466
- CDKN1A (cyclin dependent kinase inhibitor 1A): ExTRI2 (0 up, 4 down); PMID 28912501
- TP53 (tumor protein p53): ExTRI2 (0 up, 2 down); PMID 15314656, 15842803, 10338214
- ATM (ATM serine/threonine kinase): ExTRI2 (3 up, 7 down); PMID 25821946, 26778124, 22842784, 15314656, 22099311, 23389450, 21266744, 18468965 and 1 more
- ATR (ATR checkpoint kinase): ExTRI2; PMID 26778124
- TOP2A (DNA topoisomerase II alpha): ExTRI2; PMID 20655466
- ICAM1 (intercellular adhesion molecule 1): GOA; PMID 11927518
- SLX4 (SLX4 structure-specific endonuclease subunit): ExTRI2 (0 up, 2 down); PMID 24012755, 26941064, 25990736
- CHEK2 (checkpoint kinase 2): ExTRI2 (0 up, 4 down); PMID 15520325, 19375317
- FOXO3 (forkhead box O3): ExTRI2; PMID 37231173
- NUP107 (nucleoporin 107): ExTRI2; PMID 26906205
- VEGFA (vascular endothelial growth factor A): ExTRI2; PMID 30698737, 27329590
- NUP50 (nucleoporin 50): ExTRI2; PMID 26906205
- TOP2B (DNA topoisomerase II beta): ExTRI2; PMID 20655466
- PARP1 (poly(ADP-ribose) polymerase 1): ExTRI2; PMID 26941064

Targets with no sign in the literature, given a positive sign by the database's default rules (4):
- BLM (BLM RecQ like helicase): ExTRI2; PMID 15229185
- HS3ST4 (heparan sulfate-glucosamine 3-sulfotransferase 4): ExTRI2; PMID 23792691
- TERC (telomerase RNA component): ExTRI2; PMID 27782152
- WRN (WRN RecQ like helicase): ExTRI2; PMID 20215438
